ZMAT4
Organism: Homo sapiens
Identifier: Q9H898
Protein name: Zinc finger matrin-type protein 4

Regulation collected from pathway and interaction resources:
AR (Androgen receptor) regulates transcription of ZMAT4 [HTRIdb; PMID 20610535]
Binding partners, no direction known: PRKRA [HINT, HuRI, IntAct; PMID 33961781, 32296183]

Intercellular roles and location: intracellular